Endless Wars: Severe Fever With Thrombocytopenia Syndrome Virus, Host Immune and Genetic Factors
The Endless Wars: Severe Fever With Thrombocytopenia Syndrome Virus, Host Immune and Genetic Factors. Min Wang, et al. Front Cell Infect Microbiol. 2022;12:808098. PMC9240209, F2

The double-edged role of SFTSV: activating or suppressing inflammation. (A) Activation of inflammation: Under physiological conditions, TBK1 attenuates NF-κB activity by inhibiting IKK complex. While under SFTSV-infected conditions, SFTSV NSs sequesters TBK1 into the viral inclusion bodies and then relieves the inhibitory effect of TBK1 on NF-κB signaling pathway, resulting in the activations of NF-κB and its target cytokines or chemokines genes. (B) Inhibition of inflammation: SFTSV NSs binds and relieves the inhibitory effect of ABIN2 on both TPL2 and p105, so as to induce the MEK/ERK signaling, finally resulting in the production of anti-inflammatory factor IL-10 for viral pathogenesis. As mentioned above, SFTSV NSs isolates TBK1 into virus inclusion bodies and eventually reduces downstream production of type I IFN. SFTSV, severe fever with thrombocytopenia syndrome bunyavirus; NSs, nonstructural protein; TBK1, TANK-binding kinase 1; NF-κB, nuclear factor-κB; IKK, IkappaB kinase; ABIN2, A20-binding inhibitor of NF-κB 2; TPL2, tumor progression locus 2; IL-10, interlukin-10.

Automatic matches of the figure's words to Homo sapiens gene names (unchecked): TBK1, MAVS, IRF3, TLR3
Automatic matches of the figure's words to Mus musculus gene names (unchecked): Tbk1, Mavs, Irf3, Tlr3
